RHEA:24028: gamma-butyrobetaine dioxygenase

Enzyme classification: EC 1.14.11.1, gamma-butyrobetaine dioxygenase
Equation: 4-(trimethylamino)butanoate + 2-oxoglutarate + O2 = carnitine + succinate + CO2
Left side:
- 4-(trimethylamino)butanoate [4-(trimethylammonio)butanoate]: CHEBI:16244; formula C7H15NO2, charge 0; SMILES C[N+](C)(C)CCCC(=O)[O-]
- 2-oxoglutarate [2-oxoglutarate(2−)]: CHEBI:16810; formula C5H4O5, charge -2; SMILES O=C([O-])CCC(=O)C(=O)[O-]
- O2 [dioxygen]: CHEBI:15379; formula O2, charge 0; SMILES O=O
Right side:
- carnitine: CHEBI:17126; formula C7H15NO3, charge 0; SMILES C[N+](C)(C)CC(O)CC(=O)[O-]
- succinate [succinate(2−)]: CHEBI:30031; formula C4H4O4, charge -2; SMILES O=C([O-])CCC(=O)[O-]
- CO2 [carbon dioxide]: CHEBI:16526; formula CO2, charge 0; SMILES O=C=O
Reaction SMILES (left to right): C[N+](C)(C)CCCC(=O)[O-].O=C([O-])CCC(=O)C(=O)[O-].O=O>>C[N+](C)(C)CC(O)CC(=O)[O-].O=C([O-])CCC(=O)[O-].O=C=O
Status: approved, chemically balanced.
Gene Ontology function: GO:0008336 gamma-butyrobetaine dioxygenase activity
Cross-references: MetaCyc 1.14.11.1-RXN; KEGG R02397

Enzymes curated in Swiss-Prot (7 proteins, 7 organisms):
- Homo sapiens (Human): BBOX1, Gamma-butyrobetaine dioxygenase (O75936; experimental; PMID:20599753)
- Rattus norvegicus (Rat): Bbox1, Gamma-butyrobetaine dioxygenase (Q9QZU7; experimental; PMID:10526231)
- Caenorhabditis elegans: gbh-1, Probable gamma-butyrobetaine dioxygenase (Q19000; by similarity)
- Mesorhizobium japonicum (strain LMG 29417 / CECT 9101 / MAFF 303099) (Mesorhizobium loti (strain MAFF 303099)): mll1440, Probable gamma-butyrobetaine dioxygenase (Q98KK0; by similarity)
- Mus musculus (Mouse): Bbox1, Gamma-butyrobetaine dioxygenase (Q924Y0; by similarity)
- Pongo abelii (Sumatran orangutan) (Pongo pygmaeus abelii): BBOX1, Gamma-butyrobetaine dioxygenase (Q5R5D8; by similarity)
- Pseudomonas sp. (strain AK-1): Gamma-butyrobetaine dioxygenase (P80193; by similarity)

Literature: PMID:20599753
